Bag3: innate immunity interactions
Curated in InnateDB. Organism: Mus musculus.

Complex of 291 interactors (physical association; G3bp1 rna, Mug1 rna, Sepsecs rna, Kif24 rna, Rtn3 rna, Tmem210 rna, Bpifb5 rna, Bcas1 rna, Mamld1 rna, 4933411K16Rik rna, Mfge8 rna, Tead3 rna, Cope rna, P4htm rna, Dnttip1 rna, Rab11fip2 rna, Dnajc10 rna, Src rna, Fbxo28 rna, Fstl4 rna, Mrpl15 rna, Zc3h10 rna, Mob3b rna, Mt4 rna, Bdkrb1 rna, Hmox1 rna, 6030452D12Rik rna, Ubr3 rna, Ikbke rna, Ctnna1 rna, Dcaf7 rna, Kndc1 rna, Camk1g rna, Dcaf5 rna, Hira rna, Ranbp2 rna, Kpnb1 rna, Mink1 rna, BC025446 rna, 1700019G17Rik rna, Ddx17 rna, Taar9 rna, Pgf rna, Mapk8ip2 rna, Rps2 rna, Slc25a4 rna, Chid1 rna, Slc25a1 rna, Pycrl rna, Tmprss3 rna, Gm6460 rna, Draxin rna, Tnxb rna, Fus rna, Rangap1 rna, Stk17b rna, Gtpbp6 rna, Fgfr4 rna, Miox rna, 2310061C15Rik rna, Tnrc6c rna, Nlrc5 rna, Epn1 rna, Dlst rna, Neu1 rna, Asb13 rna, Rere rna, Luc7l2 rna, Srsf1 rna, Ccnc rna, Ebf4 rna, Chd4 rna, Mknk2 rna, Hadh rna, Scarf2 rna, 2310036O22Rik rna, Acsf2 rna, Cxcr4 rna, Ddi2 rna, Mtch2 rna, Zfp692 rna, Ifngr2 rna, March6 rna, Rundc3a rna, Snhg3 rna, Kpna2 rna, Sox15 rna, BC005537 rna, Hdac10 rna, Pcsk7 rna, Npm3 rna, Pfkl rna, Gabarap rna, Serpina10 rna, Ddx51 rna, Sdk2 rna, Csnk1g2 rna, Pi4ka rna, Rnf115 rna, Sumo3 rna, Gnpat rna, Masp2 rna, Tbrg4 rna, Vamp2 rna, Sdf2l1 rna, Alg9 rna, Cth rna, Parvg rna, Tssk5 rna, Sh3rf1 rna, Zranb2 rna, Sec24c rna, Recql5 rna, Psmd6 rna, Parl rna, Rsl24d1 rna, Rnf5 rna, Mdn1 rna, Rab4b rna, Rexo1 rna, Thumpd3 rna, Atp13a2 rna, Pou2af1 rna, Timm23 rna, Chd3 rna, Tmbim6 rna, Ifrd2 rna, Srsf5 rna, Gnas rna, Smg5 rna, Hnrnpab rna, Mal rna, Pex19 rna, Srpr rna, Rnf4 rna, Olfr1163 rna, Traf2 rna, Bap1 rna, Aspa rna, Shisa5 rna, Acaca rna, Ddx50 rna, Olfr684 rna, Rbx1 rna, Coq6 rna, Dtnb rna, Eif4g1 rna, Morc2a rna, Opn5 rna, Anapc2 rna, Lrrc33 rna, Rabggtb rna, Pdia6 rna, Tcf3 rna, Glt8d1 rna, Wdr61 rna, Inhbb rna, Adnp2 rna, Ilf3 rna, Ubp1 rna, Ranbp3 rna, R3hdm1 rna, Mcm7 rna, Xrn2 rna, Hiat1 rna, Mcm4 rna, Pa2g4 rna, P2rx4 rna, Dand5 rna, Slc29a1 rna, Elovl1 rna, Ccna2 rna, Rbm38 rna, Dtymk rna, Appbp2 rna, ORF61 rna, Mef2d rna, Mkrn1 rna, Tkt rna, Ddx49 rna, Dgkz rna, Amy1 rna, Nat10 rna, Ankzf1 rna, Cabin1 rna, Ptp4a2 rna, Lactb2 rna, Pml rna, Imp3 rna, Polr2d rna, Bst2 rna, Emd rna, 2010204K13Rik rna, D4Wsu53e rna, Lrrc71 rna, Rcl1 rna, Arhgap23 rna, Ahcy rna, Bhlhe40 rna, Cyb5r1 rna, Bag3 rna, Ivns1abp rna, Lphn1 rna, Ak2 rna, Spcs3 rna, Tug1 rna, Nedd8 rna, B4galt1 rna, Pitpnm2 rna, 2410001C21Rik rna, Actc1 rna, Rasal1 rna, Rnf123 rna, TDPOZ1 rna, 1300001I01Rik rna, Xrcc6bp1 rna, Rer1 rna, Cyb5b rna, Pcnp rna, Stmn1 rna, Nup62 rna, Gna11 rna, Ncapd2 rna, Dpp7 rna, Vipas39 rna, Arfgap1 rna, Cd72 rna, Mll2 rna, Klhdc2 rna, Mll3 rna, Rmnd1 rna, 2810008D09Rik rna, Wdr77 rna, Slc35c2 rna, Tlk2 rna, Pdcd6 rna, Irf3 rna, Rgl2 rna, Rrnad1 rna, Clk1 rna, BC005624 rna, Zcchc17 rna, Fermt3 rna, Dync1li1 rna, Ing4 rna, Ace rna, Mettl22 rna, Tef rna, Dnaja3 rna, Pafah1b3 rna, Pdcd11 rna, Atp2a1 rna, Sall1 rna, Ctsa rna, Atg4d rna, Rbm6 rna, Slc25a12 rna, Psmb7 rna, Dctn2 rna, Ino80 rna, Chtop rna, Fbxl3 rna, Bmi1 rna, Csnk1d rna, Arl1 rna, Clcn4-2 rna, Tuba3a rna, Oxct1 rna, Trim25 rna, Tbc1d23 rna, Pnp rna, Mbtd1 rna, Trim11 rna, Akt3 rna, Kif1c rna, Prpsap1 rna, Smap2 rna, Larp1 rna, Olfr456 rna, Supt4h1 rna, Spata2 rna, Uhrf1bp1l rna, Sae1 rna). rna immunoprecipitation, B cell, spleen, PMID 23553835